Nsp9 protein interactions
COVID-19 Disease Map. Organism: Homo sapiens.

Authors: 
 Noriko F Hiroi <[e-mail address]>: 
 model creation, Dept. of Biosciences and Informatics, Keio University 
 
 Yusuke Hiki <[e-mail address]>: annotation, Dept. of Biosciences and Informatics, Keio University 
 
 Takahiro Yamada <[e-mail address]>: annotation, Dept. of Biosciences and Informatics, Keio University 
 
 Akira Funahashi <[e-mail address]>: annotation, Dept. of Biosciences and Informatics, Keio University 
 
 Description: Collaborative project for curation biological processes involved in the COVID-19 disease after SARS-Cov-2 infection. 
 Editing this pathway is (at this moment) coordinated via the lcsbbioinfocore.slack.com #covid19-curation channel.

Interactions:
1. COMT [cell] + 2-Methoxyestradiol [human host] => MCcomp (COMT:2-Methoxyestradiol) [cell] (PMID 1170911)
2. COMT [cell] + Entacapone [human host] => NCcomp (Entacapone:COMT) [cell] (Pubmed:12876237 Pubmed:12538800 Pubmed:11752352 Pubmed:11939936 Pubmed:11873938 Pubmed:11440283 Pubmed:10981253 Pubmed:10439935 Pubmed:9808337 Pubmed:10882160; PMID 11873938, 12538800, 11939936, 11440283, 10439935, 10882160, 10981253, 11752352, 12876237, 9808337)
3. COMT [cell] + 3,5-Dinitrocatechol [human host] => DCcomp (3,5-Dinitrocatechol:COMT) [cell] (Pubmed:17016423 Pubmed:17139284 Pubmed:10592235; PMID 17016423, 17139284, 10592235)
4. COMT [cell] + Ademetionine [human host] => ACcomp (COMT:Ademetionine) [cell] (Pubmed:20196537 Pubmed:18486144; PMID 18486144, 20196537)
5. COMT [cell] + (3,4-DIHYDROXY-2-NITROPHENYL)(PHENYL)METHANONE [human host] => DNCcomp (COMT:(3,4-DIHYDROXY-2-NITROPHENYL)(PHENYL)METHANONE) [cell] (PMID 10592235)
6. COMT [cell] + Tolcapone [human host] => TCcomp (Tolcapone:COMT) [cell] (Pubmed:20502133 Pubmed:19503773 Pubmed:17063156 Pubmed:18046910 Pubmed:15697329 Pubmed:12538800 Pubmed:11752352 Pubmed:11873938 Pubmed:10882160 Pubmed:9917075; PMID 11873938, 17063156, 12538800, 20502133, 10882160, 18046910, 9917075, 19503773, 11752352, 15697329)
7. RALA [cell] + GDP [mitochondrion] => GDPcomp (GDP:RALA) [cell] (PMID 10592235)
8. Nsp7 [mitochondrion] + RALA [cell] => RALAcomp (RALA:Nsp7) [cell] (PMID 32353859)
9. Nsp7 [mitochondrion] + COMT [cell] => COMT:Nsp7 [cell] (PMID 32353859)
10. PTGS2 [endoplasmic reticulum] + Rofecoxib [human host] => PTGScomp (PTGS2:Rofecoxib) [endoplasmic reticulum] (20166930, 11752352, 11398914, 10693877,10555907, 10580458, 10566562, 10643177; PMID 20724158, 10555907, 10693877, 10643177, 11398914, 20166930, 10580458, 11752352, 10566562)
11. Vpr [nucleus] + COPS (COPS6:COPS2:COPS5:COPS4:COPS8:COPS7A) [nucleus] => COPS (COPS6:COPS4:COPS7A:COPS5:Vpr:COPS2:COPS8) [nucleus] (PMID 22190034, 12237292)
12. RHOA [cell] + GDP [mitochondrion] => RGcomp (GDP:RHOA) [cell] (Pubmed:17016423 Pubmed:17139284 Pubmed:10592235; PMID 17016423, 17139284, 10592235)
13. RAB7A [cell] + GDP [mitochondrion] => RGcomp (GDP:RAB7A) [cell] (PMID 10592235)
14. Nsp7 [mitochondrion] + RAB7A [cell] => RAB7comp (RAB7A:Nsp7) [cell] (PMID 32353859)
15. Nsp12 [cell] + SBNO1 [nucleus] => SBNOcomp (SBNO1:Nsp12) [nucleus] (PMID 32353859)
16. Nsp7 [mitochondrion] + SCARB1 [cell] => Nsp7:SCARB1 [cell] (PMID 32353859)
17. Nsp7 [mitochondrion] + CYB5R3 [mitochondrion] => CYB5R3comp (Nsp7:CYB5R3) [mitochondrion] (PMID 32353859)
18. Nsp7 [mitochondrion] + RHOA [cell] => RHOA7comp (RHOA:Nsp7) [cell] (PMID 32353859)
19. COPS2 [nucleus] + COPS4 [nucleus] + COPS5 [nucleus] + COPS6 [nucleus] + COPS7A [nucleus] + COPS8 [nucleus] => COPS (COPS6:COPS2:COPS5:COPS4:COPS8:COPS7A) [nucleus] ([COPS4]19295130, 26186194, 28514442, 27173435, 22939629, 22863883, 26344197 [COPS5]18850735, 16045761, 21145461, 19295130, 28514442, 27173435, 16624822, 23408908, 22939629, 22863883, 26344197, 10903862, 26976604 [COPS6] 26344197, 22863883, 22939629, 27173435, 28514442, 26186194, 19295130, 21145461, 16045761, 19615732 [COPS7A] 26186194, 26496610, 28514442, 12628923, 27833851, 22939629, 22863883, 26344197, 10903862 [COPS8] 26186194, 28514442, 27173435, 11967155, 22939629, 22863883, 26344197, 9707402; PMID 10903862, 26186194, 23408908, 11967155, 26344197, 27173435, 16045761, 22939629, 26496610, 21145461, 27833851, 18850735, 26976604, 9707402, 28514442, 16624822, 19295130, 19615732, 22863883, 12628923)
20. EDN1-homo (EDN1) [nucleus] + COPS6 [nucleus] => EDN1-homo (EDN1:COPS6) [nucleus] (PMID 16169070)
21. Nsp12 [cell] + RBM41 [nucleus] => RBMcomp (RBM41:Nsp12) [nucleus] (PMID 32353859)
22. CYB5R3 [mitochondrion] + FAD [mitochondrion] => FADcomp (FAD:CYB5R3) [mitochondrion] (Pubmed:17016423 Pubmed:17139284 Pubmed:10592235; PMID 17016423, 17139284, 10592235)
23. CYB5R3 [mitochondrion] + NADH [mitochondrion] => NADHcomp (CYB5R3:NADH) [mitochondrion] (Pubmed:17341833 Pubmed:17401193 Pubmed:17040106 Pubmed:17082011 Pubmed:16814740; PMID 17341833, 17040106, 17401193, 17082011, 16814740)
24. GTF2F2 [nucleus] + GTF2B [nucleus] + POLR2A [nucleus] + POLR2B [nucleus] + POLR2E [nucleus] + POLR2G [nucleus] => gtfrnapoly (GTF2F2:POLR2A:POLR2B:POLR2E:POLR2G:GTF2B) [nucleus] ([GTF2B] 16878124, 8662660 [POLR2A] 17643375, 3860504 [POLR2B] 17643375 [POLR2E] 11278533 [POLR2G] 17643375; PMID 3860504, 16878124, 26496610, 8662660, 26344197, 17643375, 11278533)
25. GFER [mitochondrion] + FAD [mitochondrion] => FGCOMP (GFER:FAD) [mitochondrion] (PMID 10592235)
26. Nsp12 [cell] + ZNF318 [nucleus] => ZNFcomp (ZNF318:Nsp12) [nucleus] (PMID 32353859)
27. Nsp12 [cell] + MYCBP2 [nucleus] => MYCBPcomp (MYCBP2:Nsp12) [nucleus] (PMID 32353859)
28. Nsp7812 (Nsp7:Nsp12:Nsp8) [cell] + RdRpassembled mRNA [cell] => Nsp7812 (Nsp8:Nsp12:RdRpassembled mRNA:Nsp7) [cell] (catalysed by remdesivir [cell], favipiravir [cell]; DOI: 10.1126/science.abc1560; PMID 32405421)
29. Nsp7812 (Nsp8:Nsp12:RdRpassembled mRNA:Nsp7) [cell] => virus_replication [human host]
30. BCKDK [mitochondrion] + ADP [mitochondrion] => ADPcomp (ADP:BCKDK) [mitochondrion] (Pubmed:17016423 Pubmed:17139284 Pubmed:10592235; PMID 17016423, 17139284, 10592235)
31. BAG6 [nucleus] + EDN1-homo (EDN1) [nucleus] => EDN1-homo (EDN1:BAG6) [nucleus] (PMID 16169070)
32. Nsp12 [cell] + BCKDK [mitochondrion] => s389 (BCKDK:Nsp12) [mitochondrion] (PMID 32353859)
33. Nsp12 [cell] + TCF12 [nucleus] => TCFcomp (TCF12:Nsp12) [nucleus] (Piubmed:32353859; PMID 32353859)
34. EDN1-homo (EDN1) [nucleus] + UBQLN4 [nucleus] => EDN1-homo (UBQLN4:EDN1) [nucleus] (PMID 16713569)
35. EDN1-homo (UBQLN4:EDN1) [nucleus] => EDN1-homo (EDN1:UBQLN4) [endoplasmic reticulum] (PMID 16713569)
36. Nsp12 [cell] + ZC3H7A [nucleus] => ZC3H7Acomp (Nsp12:ZC3H7A) [nucleus] (PMID 32353859)
37. Nsp8 [cell] + Nsp7 [cell] + Nsp12 [cell] => Nsp7812 (Nsp7:Nsp12:Nsp8) [cell] (doi: 10.1101/2020.03.16.993386 doi: 10.1101/2020.03.31.019216)
38. Nsp12 [cell] + LARP4B [cell] => LARPcomp (LARP4B:Nsp12) [cell] (PMID 32353859)
39. MRPS5 [mitochondrion] + Nsp8 [cell] + MRPS2 [mitochondrion] => MRPScomp (MRPS2:Nsp8:MRPS5) [mitochondrion] (PMID 32353859)
40. Nsp9 [nucleus] + GTF2F2 [nucleus] => gtf2f2comp (GTF2F2:Nsp9) [nucleus] (PMID 32353859)
41. GTF2F2 [nucleus] + TAT [nucleus] => TAT-HIV (TAT:GTF2F2) [nucleus] (PMID 8934526)
42. Nsp8 [cell] + NOL10 [nucleus] => NOL10comp (Nsp8:NOL10) [nucleus] (PMID 32353859)
43. Nsp8 [cell] + SRP54 [nucleus] + SRP19 [nucleus] => SRP54comp (SRP54:SRP19:Nsp8) [nucleus] (PMID 32353859)
44. EDNRA [cell] + Acetylsalicylic acid [human host] => EDNRAcetComp (Acetylsalicylic acid:EDNRA) [cell] (PMID 10727528)
45. EDNRA [cell] + Ambrisentan [human host] => EDNRAmbComp (Ambrisentan:EDNRA) [cell] (19920913, 19601701, 19389876; PMID 20811346, 19601701, 19389876, 19920913)
46. EDNRA [cell] + Sitaxentan [human host] => EDNRASitaComp (Sitaxentan:EDNRA) [cell] (11752352, 11849873, 11728166, 11447307, 11704565, 10961375; PMID 17472992, 10961375, 11849873, 11704565, 11752352, 11728166, 11447307)
47. EDNRA [cell] + Macitentan [human host] => EDNRMacComp (EDNRA:Macitentan) [cell] (22862294, 22458347; PMID 24261583, 22862294, 22458347)
48. EDN1-homo (EDN1) [human host] + EDNRA [cell] => EDN1-homo (EDNRA:EDN1) [cell] (PMID 7509919)
49. NARS2 [mitochondrion] + L-Asparagine [mitochondrion] => NLcomp (NARS2:L-Asparagine) [mitochondrion] (Pubmed:16753178 Pubmed:12874385; PMID 12874385, 16753178)
50. Nsp8 [cell] + DDX10 [nucleus] => DDX10comp (Nsp8:DDX10) [nucleus] (PMID 32353859)
51. Nsp8 [cell] + NARS2 [mitochondrion] => NARS2comp (NARS2:Nsp8) [mitochondrion]
52. Nsp8 [cell] + MEPCE [nucleus] + LARP7 [nucleus] => MEPCEcomp (LARP7:MEPCE:Nsp8) [nucleus] (PUBMED:32353859 Pubmed:29845934 Pubmed:26725010 Pubmed:24778252 Pubmed:18483487 Pubmed:17643375; PMID 24778252, 32353859, 29845934, 18483487, 26725010, 17643375)
53. Nsp9 [nucleus] + EIF4H [nucleus] => eifcomp (EIF4H:Nsp9) [nucleus] (PMID 32353859)
54. Nsp9 [nucleus] + ZNF503 [nucleus] => znfcomp (ZNF503:Nsp9) [nucleus] (PMID 32353859)
55. Nsp9 [nucleus] + NEK9 [nucleus] => nek9comp (Nsp9:NEK9) [nucleus] (PMID 32353859)
56. Nsp9 [nucleus] + DCAF7 [nucleus] => dcafcomp (Nsp9:DCAF7) [nucleus] (PMID 32353859)
57. SCARB1 [cell] + Phosphatidyl serine [cell] => lipidcomp (Phosphatidyl serine:SCARB1) [cell] (Pubmed:16530182 Pubmed:16371234 Pubmed:15791597 Pubmed:15541376 Pubmed:14594995; PMID 16530182, 16371234, 15541376, 14594995, 15791597)
58. FOCAD [cell] + Nsp7 [cell] + Nsp8 [cell] => FOCADcomp (FOCAD:Nsp7:Nsp8) [cell] (doi: 10.1101/2020.06.17.156455)
59. Nsp8 [cell] + SEPSECS [cell] => SEPSECScomp (SEPSECS:Nsp8) [cell] (PMID 32353859)
60. Nsp8 [cell] + AATF [nucleus] => AATFcomp (AATF:Nsp8) [nucleus] (PMID 32353859)
61. Nsp8 [cell] + MPHOSPH10 [nucleus] => MPHOSPHcomp (MPHOSPH10:Nsp8) [nucleus] (PMID 32353859)
62. Nsp8 [cell] + CCDC86 [nucleus] => CCDCcomp (CCDC86:Nsp8) [nucleus] (PMID 32353859)
63. EXOSC2 [nucleus] + Nsp8 [cell] + EXOSC3 [nucleus] + EXOSC5 [nucleus] + EXOSC8 [nucleus] => EXOCcomp (EXOSC8:Nsp8:EXOSC2:EXOSC3:EXOSC5) [nucleus] (PMID 32353859)
64. Nsp8 [cell] + NGDN [nucleus] => NGDNcomp (NGDN:Nsp8) [nucleus] (PMID 32353859)
65. Nsp8 [cell] + Nsp9 [cell] => NspComp (Nsp9:Nsp8) [cell] (PMID 14962394)
66. EDN1 gene [nucleus] => EDN1 mRNA [nucleus] (catalysed by DCAF7 [nucleus]; https://doi.org/10.1371/journal.pone.0166984; PMID 27880803)
67. EDN1 mRNA [nucleus] => EDN1 [nucleus] (10.1096/fj.10-161612; PMID 20837776)
68. EDN1 mRNA [nucleus] => EDN1 [nucleus] (PMID 20837776)
69. EDN1 [nucleus] => EDN1-homo (EDN1) [nucleus] (PMID 15568807)
70. EDN1-homo (EDN1) [nucleus] => EDN1-homo (EDN1) [human host] (11603923, 16741042, 20837776; PMID 17678888, 16741042, 20837776, 11603923)
71. EDN1-homo (EDN1) [nucleus] => EDN1-homo (EDN1) [endoplasmic reticulum] (PMID 16713569)
72. ZNF503 [nucleus] + DCAF7 [nucleus] => dcafznf (DCAF7:ZNF503) [nucleus] (PMID 27705803)
73. NEK9 [nucleus] + NEK7 [nucleus] + NEK6 [nucleus] => NEKs (NEK9:NEK7:NEK6) [nucleus] ([NEK6] 26186194, 20873783, 17353931, 12840024, 12101123 [NEK7] 20562859, 12840024; PMID 17353931, 26186194, 20873783, 12101123, 28514442, 12840024, 20562859)
74. Nsp14 [cell] + SIRT5 [mitochondrion] => SIRT5comp (Nsp14:SIRT5) [mitochondrion] (PMID 32353859)
75. SIRT5 [mitochondrion] + Suramin [cell] => SScomp (SIRT5:Suramin) [mitochondrion] (PMID 17355872)
76. MAT1A [cell] + S-Adenosylmethionine [mitochondrion] => SAdComp (MAT1A:S-Adenosylmethionine) [mitochondrion] (12660248, 12060674, 11301045; PMID 12060674, 11301045, 12660248, 12631701)
77. MAT2A [cell] + S-Adenosylmethionine [mitochondrion] => SAdComp2 (S-Adenosylmethionine:MAT2A) [mitochondrion] (12023972, 11596649; PMID 12023972, 12660248, 11596649)
78. SEPSECS [cell] + Pyridoxal phosphate [cell] => SPcomp (Pyridoxal phosphate:SEPSECS) [cell] (Pubmed:17194211 Pubmed:11481605; PMID 17194211, 11481605)
79. Nsp7 [cell] + SRP72 [endoplasmic reticulum] => SRP72comp (Nsp8:SRP72) [endoplasmic reticulum] (PMID 32353859)
80. Nsp7 [cell] + ACSL3 [endoplasmic reticulum] => ACSLcomp (ACSL3:Nsp7) [endoplasmic reticulum] (PMID 32353859)
81. Nsp7 [cell] + CA12 [cell] => CA12comp (CA12:Nsp7) [cell] (doi: 10.1101/2020.06.17.156455)
82. Nsp10 [nucleus] + ERGIC1 [nucleus] => ERGIC1comp (Nsp10:ERGIC1) [nucleus] (PMID 32353859)
83. MAT1A [cell] + MAT2A [cell] + MAT2B [cell] => MAT (MAT2A:MAT2B:MAT1A) [cell] ([MAT1A] 26186194 [MAT2A] 27548429, 26186194, 25416956, 22863883, 21516116, 12671891; PMID 21516116, 12671891, 26186194, 28514442, 27548429, 25416956, 22863883)
84. IMPDH2 [nucleus] + Ribavirin [nucleus] => IRcomp (IMPDH2:Ribavirin) [nucleus] (Pubmed:17016423 Pubmed:17139284; PMID 17016423, 17139284)
85. homodimer (Nsp9) [cell] + ssRNAoligo [cell] => RNArecognition (ssRNAoligo:Nsp9) [mitochondrion] (PMID 19153232)
86. Nsp9 [cell] + MAT2B [cell] => mat2bcomp (Nsp9:MAT2B) [cell] (10.1038/s41586-020-2286-9 Taxonomy ID:2697049; PMID 32353859)
87. MAT2B [cell] + PCSK1 [human host] => NEC1 (PCSK1:MAT2B) [cell] (PMID 25544563)
88. CA12 [cell] + Zonisamide [human host] => ZonisamideComp (CA12:Zonisamide) [cell] (Pubmed:19703035 Pubmed:18782051 Pubmed:18537527 Pubmed:17762320 Pubmed:17582922; PMID 17582922, 18537527, 17762320, 19703035, 18782051)
89. IMPDH2 [nucleus] + Mercaptopurine [nucleus] => IMercomp (IMPDH2:Mercaptopurine) [nucleus] (Pubmed:18506437 Pubmed:11752352; PMID 18506437, 11752352)
90. CA12 [cell] + Benzthiazide [cell] => BZcomp (CA12:Benzthiazide) [cell] (PMID 19119014)
91. CA12 [cell] + Hydrochlorothiazide [cell] => HCTcomp (Hydrochlorothiazide:CA12) [cell] (PMID 19119014)
92. CA12 [cell] + Ellagic Acid [human host] => EAcomp (CA12:Ellagic Acid) [cell] (PMID 20185318)
93. CA12 [cell] + Hydroflumethiazide [human host] => HFTcomp (Hydroflumethiazide:CA12) [cell] (PMID 19119014)
94. Nsp14 [nucleus] + ZNF250 [nucleus] => ZNF250comp (Nsp14:ZNF250) [nucleus]
95. Nsp14 [nucleus] + IMPDH2 [nucleus] => INPDH2comp (IMPDH2:Nsp14) [nucleus] (PMID 32353859)
96. IMPDH2 [nucleus] + Mycophenolic acid [nucleus] => IMcomp (Mycophenolic acid:IMPDH2) [nucleus] (PMID 17496727)
97. Nsp10 [cell] + Nsp9 [cell] + Nsp16 [cell] + NEMF [nucleus] + Nsp14 [cell] => pathogen (Nsp10:Nsp16:Nsp9:NEMF:Nsp14) [cell] (doi: 10.1101/2020.03.31.019216 doi: 10.1101/2020.04.17.047498 doi: 10.1101/2020.04.26.061705 doi: 10.1101/2020.06.17.156455)
98. pathogen (Nsp10:Nsp16:Nsp9:NEMF:Nsp14) [cell] => Neutrophil_activation [human host]
99. NUP214 [nucleus] + NUP88 [nucleus] => nup2 (NUP88:NUP214) [nucleus] (PMID 9049309)
100. nup2 (NUP88:NUP214) [nucleus] + nup1 (NUP58:NUP62:NUP54) [nucleus] => Nuclear Pore (nup2 (NUP88:NUP214):nup (NUP54:NUP62:NUP58)) [nucleus] (PMID 32353859)
101. Nsp9 [cell] + Nuclear Pore (nup2 (NUP88:NUP214):nup (NUP54:NUP62:NUP58)) [nucleus] => Nuclear Pore comp (nup (NUP54:NUP62:NUP58):Nsp9:nup2 (NUP214:NUP88)) [nucleus] (PMID 32353859)
102. NUP54 [nucleus] + NUP58 [nucleus] + NUP62 [nucleus] => nup1 (NUP58:NUP62:NUP54) [nucleus] (PMID 12196509)
103. Nsp9 [cell] => homodimer (Nsp9) [cell] (https://pubmed.ncbi.nlm.nih.gov/19153232/; PMID 19153232)
104. Nsp9 [cell] + MIB1 [cell] => mibcomp (Nsp9:MIB1) [cell] (PMID 32353859)
105. Nsp9 [cell] + SPART [mitochondrion] => spartcomp (SPART:Nsp9) [cell] (PMID 32353859)
106. Nsp9 [cell] + FBN1 + FBLN5 [human host] => Fibrillincomp (Nsp9:FBLN5:FBLN2:FBN1) [human host] (catalysed by PLG [human host]; PMID 32353859)
107. Nsp14 [cell] + PEG10 [cell] => PEG10comp (PEG10:Nsp14) [cell]
108. Nsp10 [mitochondrion] + GFER [mitochondrion] => GFERcomp (GFER:Nsp10) [mitochondrion] (PMID 32353859)
109. Nsp10 [cell] + AP2A2 [cell] => AP2A2comp (AP2A2:Nsp10) [cell] (PMID 32353859)
110. Nsp10 [cell] + AP2M1 [cell] => AP2M1comp (AP2M1:Nsp10) [cell] (PMID 32353859)
111. MIB1 [cell] + DLL1 [cell] => MIBcomp (DLL1:MIB1) [cell] (PMID 21985982)
112. SPART [mitochondrion] + AIFM1 [mitochondrion] => SPARTcomp (AIFM1:SPART) [mitochondrion] (PMID 19765186)
113. AIFM1 [mitochondrion] + Flavin adenine dinucleotide [human host] => AIFMFlaComp (Flavin adenine dinucleotide:AIFM1) [mitochondrion] (17139284, 10592235; PMID 17016423, 17139284, 10592235)
114. Fibrillin (FBN1:FBLN2) [human host] + ELN [human host] => Fibrillin (FBLN2:ELN:FBN1) [human host] (catalysed by PLG [human host]; PMID 21001709, 10544250, 10825173)
115. ELN [human host] + Rofecoxib [human host] => RofecoxibComp (ELN:Rofecoxib) [human host] (PMID 17620346, 16679386)
116. PLG [human host] => PLG [human host] (catalysed by PLAT [human host] and Nafamostat [human host]; PMID 5006793)
117. FBLN5 [human host] + LOXL1 [human host] => LOXcomp (FBLN5:LOXL1) [human host] (catalysed by PLG [human host]; PMID 21001709, 14745449)
118. PCSK1 [human host] + Insulin [human host] => NECINsComp (Insulin:PCSK1) [human host] (PMID 17016423, 17139284)
119. PCSK1 [human host] + ENV [human host] => NECENVComp (PCSK1:ENV) [human host] (PMID 8940009)
120. Mycophenolate mofetil [human host] => Mycophenolic acid [human host] (PMID 15570183)
121. Mycophenolic acid [human host] => Mycophenolic acid [nucleus] (transport)

Genes: RHOA, MPHOSPH10, CCDC86, FOCAD, EXOSC8, EXOSC2, EXOSC3, EXOSC5, MRPS2, MRPS5, AATF, SEPSECS, NOL10, SRP72, NARS2, NGDN, LARP7, MEPCE, DDX10, SRP54, SRP19, AP2M1, ERGIC1, GFER, AP2A2, IMPDH2, SIRT5, ZNF250, GTF2F2, POLR2A, POLR2B, POLR2E, POLR2G, GTF2B, PEG10, MAT2B, FBLN5, FBLN2, FBN1, NEK9, NUP54, NUP62, NUP58, NUP88, NUP214, SPART, EIF4H, DCAF7, ZNF503, MIB1, TAT, NEK7, NEK6, EDN1, BAG6, COPS6, COPS2, COPS5, COPS4, COPS8, COPS7A, UBQLN4, EDNRA, AIFM1, MAT2A, MAT1A, LOXL1, PCSK1, DLL1, ELN, PTGS2, ERVW-1, SBNO1, BCKDK, ZNF318, TCF12, RBM41, LARP4B, ZC3H7A, MYCBP2, SCARB1, CA12, ACSL3, NEMF, CYB5R3, RALA, COMT, RAB7A, PLG, PLAT

Small molecules and drugs: GDP, Pyridoxal phosphate, L-Asparagine, FAD, Mycophenolic acid, Mercaptopurine, Ribavirin, Suramin, Rofecoxib, S-Adenosylmethionine, Flavin adenine dinucleotide, Sitaxentan, Ambrisentan, Macitentan, Acetylsalicylic acid, ADP, Phosphatidyl serine, Zonisamide, Ellagic Acid, Hydrochlorothiazide, Hydroflumethiazide, Benzthiazide, NADH, Tolcapone, Entacapone, 3,5-Dinitrocatechol, Ademetionine, (3,4-DIHYDROXY-2-NITROPHENYL)(PHENYL)METHANONE, 2-Methoxyestradiol, remdesivir, Mycophenolate mofetil, Nafamostat, favipiravir

Outcomes and processes: virus_replication, Neutrophil_activation